Compound: Propanoate
KEGG compound C00163
Also called: Propionate; Propanoic acid; Propionic acid

[Properties]
- Formula: C3H6O2
- Exact mass: 74.0368
- Mol weight: 74.08

[Reactions]
- ATP + Propanoate + CoA <=> ADP + Orthophosphate + Propanoyl-CoA (R00920, EC 6.2.1.13)
- ATP + Propanoate + CoA <=> AMP + Diphosphate + Propanoyl-CoA (R00925, EC 6.2.1.1, 6.2.1.17)
- Acetyl-CoA + Propanoate <=> Acetate + Propanoyl-CoA (R00928, EC 2.8.3.1)
- ATP + Propanoate <=> ADP + Propanoyl phosphate (R01353, EC 2.7.2.1, 2.7.2.15)
- ATP + Propanoate <=> Diphosphate + Propionyladenylate (R01354, EC 6.2.1.1, 6.2.1.17)
- (2R,3S)-2,3-Dimethylmalate <=> Propanoate + Pyruvate (R01355, EC 4.1.3.32)
- Lactoyl-CoA + Propanoate <=> (S)-Lactate + Propanoyl-CoA (R01449, EC 2.8.3.1)
- 2-Hydroxy-6-oxo-octa-2,4-dienoate + H2O <=> 2-Hydroxy-2,4-pentadienoate + Propanoate (R05366, EC 3.7.1.-)
- Propanoyl-CoA + Succinate <=> Succinyl-CoA + Propanoate (R11773, EC 2.8.3.27, 2.8.3.-)
- Propanoate + NAD+ <=> Acrylic acid + NADH + H+ (R13136, EC 1.3.1.125)
- Acrylic acid <=> Propanoate (R13556, EC 1.3.-.-)

[Pathways]
- Propanoate metabolism (map00640)
- Ethylbenzene degradation (map00642)
- Nicotinate and nicotinamide metabolism (map00760)
- Sulfur metabolism (map00920)
- Metabolic pathways (map01100)
- Microbial metabolism in diverse environments (map01120)
- Degradation of aromatic compounds (map01220)
- Carbohydrate digestion and absorption (map04973)
- Protein digestion and absorption (map04974)

[Classification]
- Compounds with biological roles > Organic acids > Carboxylic acids > Monocarboxylic acids
- Lipids > FA  Fatty acyls > FA01 Fatty Acids and Conjugates > FA0101 Straight chain fatty acids

[Comment]
- Same as: D02310

[Cross-references]
- CAS: 79-09-4
- PubChem: 3463
- ChEBI: 17272 30768
- LIPIDMAPS: LMFA01010003
- KNApSAcK: C00044287
- PDB-CCD: PPI[PDBj]
- J-GLOBAL: J1.963A
